Metabolism of xenobiotics by cytochrome P450 in an organism that the file does not name
Subsystem of OptFlux repository model iCyp752, a genome-scale metabolic model of an organism that the file does not name. It holds 18 reactions and 3 genes.
The model file names no subsystems; reactions are grouped by the subsystem or pathway that their identifiers have in BiGG, VMH, KEGG or MetaCyc, so a group may be only a fragment of its pathway.

1. 2,2-Dichloroacetaldehyde:glutathione R-transferase, EC 2.5.1.18
   S-(2,2-Dichloro-1-hydroxy)ethyl glutathione → GSH + 2,2-Dichloroacetaldehyde  (cytosol)
   Genes: (PCC8801_1387) and (PCC8801_3749) and (PCC8801_4110)

2. 2-Bromoacetaldehyde:glutathione R-transferase, EC 2.5.1.18
   GSH + 2-Bromoacetaldehyde ⇌ H+ + HBr + S-(Formylmethyl)glutathione  (cytosol)
   Genes: (PCC8801_1387) and (PCC8801_3749) and (PCC8801_4110)

3. 1,2-Dibromoethane:glutathione R-transferase, EC 2.5.1.18
   GSH + 1,2-Dibromoethane ⇌ H+ + 2 HBr + Glutathione episulfonium ion  (cytosol)
   Genes: (PCC8801_1387) and (PCC8801_3749) and (PCC8801_4110)

4. Trichloroethene:glutathione R-transferase, EC 2.5.1.18
   GSH + TCE ⇌ H+ + Cl- + DCVG  (cytosol)
   Genes: (PCC8801_1387) and (PCC8801_3749) and (PCC8801_4110)

5. Chloroacetyl chloride:glutathione R-transferase, EC 2.5.1.18
   GSH + Chloroacetyl chloride ⇌ H+ + Cl- + S-(2-Chloroacetyl)glutathione  (cytosol)
   Genes: (PCC8801_1387) and (PCC8801_3749) and (PCC8801_4110)

6. 1,1-Dichloroethylene epoxide:glutathione R-transferase, EC 2.5.1.18
   GSH + 2,2-Dichlorooxirane ⇌ H+ + Cl- + 2-(S-Glutathionyl)acetyl chloride  (cytosol)
   Genes: (PCC8801_1387) and (PCC8801_3749) and (PCC8801_4110)

7. 2-(S-Glutathionyl)acetyl chloride:glutathione R-transferase, EC 2.5.1.18
   GSH + 2-(S-Glutathionyl)acetyl chloride ⇌ H+ + Cl- + 2-(S-Glutathionyl)acetyl glutathione  (cytosol)
   Genes: (PCC8801_1387) and (PCC8801_3749) and (PCC8801_4110)

8. Benzo[a]pyrene-7,8-diol:glutathione R-transferase, EC 2.5.1.18
   GSH + Benzo[a]pyrene-7,8-diol ⇌ H2O + 7,8-Dihydro-7-hydroxy-8-S-glutathionyl-benzo[a]pyrene  (cytosol)
   Genes: (PCC8801_1387) and (PCC8801_3749) and (PCC8801_4110)

9. Benzo[a]pyrene-4,5-oxide:glutathione R-transferase, EC 2.5.1.18
   GSH + Benzo[a]pyrene-4,5-oxide ⇌ 4,5-Dihydro-4-hydroxy-5-S-glutathionyl-benzo[a]pyrene  (cytosol)
   Genes: (PCC8801_1387) and (PCC8801_3749) and (PCC8801_4110)

10. Bromobenzene-2,3-oxide:glutathione R-transferase, EC 2.5.1.18
   GSH + Bromobenzene-2,3-oxide ⇌ 2,3-Dihydro-2-S-glutathionyl-3-hydroxy bromobenzene  (cytosol)
   Genes: (PCC8801_1387) and (PCC8801_3749) and (PCC8801_4110)

11. Bromobenzene-3,4-oxide:glutathione R-transferase, EC 2.5.1.18
   GSH + Bromobenzene-3,4-oxide ⇌ 3,4-Dihydro-3-hydroxy-4-S-glutathionyl bromobenzene  (cytosol)
   Genes: (PCC8801_1387) and (PCC8801_3749) and (PCC8801_4110)

12. 1-Nitronaphthalene-5,6-oxide:glutathione R-transferase, EC 2.5.1.18
   GSH + 1-Nitronaphthalene-5,6-oxide ⇌ 1-Nitro-5-glutathionyl-6-hydroxy-5,6-dihydronaphthalene  (cytosol)
   Genes: (PCC8801_1387) and (PCC8801_3749) and (PCC8801_4110)

13. 1-Nitronaphthalene-5,6-oxide:glutathione R-transferase, EC 2.5.1.18
   GSH + 1-Nitronaphthalene-5,6-oxide ⇌ 1-Nitro-5-hydroxy-6-glutathionyl-5,6-dihydronaphthalene  (cytosol)
   Genes: (PCC8801_1387) and (PCC8801_3749) and (PCC8801_4110)

14. 1-Nitronaphthalene-7,8-oxide:glutathione R-transferase, EC 2.5.1.18
   GSH + 1-Nitronaphthalene-7,8-oxide ⇌ 1-Nitro-7-glutathionyl-8-hydroxy-7,8-dihydronaphthalene  (cytosol)
   Genes: (PCC8801_1387) and (PCC8801_3749) and (PCC8801_4110)

15. 1-Nitronaphthalene-7,8-oxide:glutathione R-transferase, EC 2.5.1.18
   GSH + 1-Nitronaphthalene-7,8-oxide ⇌ 1-Nitro-7-hydroxy-8-glutathionyl-7,8-dihydronaphthalene  (cytosol)
   Genes: (PCC8801_1387) and (PCC8801_3749) and (PCC8801_4110)

16. RX:glutathione R-transferase, EC 2.5.1.18
   GSH + (1S,2R)-Naphthalene epoxide ⇌ (1S)-Hydroxy-(2S)-glutathionyl-1,2-dihydronaphthalene  (cytosol)
   Genes: (PCC8801_1387) and (PCC8801_3749) and (PCC8801_4110)

17. RX:glutathione R-transferase, EC 2.5.1.18
   GSH + (1S,2R)-Naphthalene epoxide ⇌ (1R)-Glutathionyl-(2R)-hydroxy-1,2-dihydronaphthalene  (cytosol)
   Genes: (PCC8801_1387) and (PCC8801_3749) and (PCC8801_4110)

18. RX:glutathione R-transferase, EC 2.5.1.18
   GSH + (1R,2S)-Naphthalene epoxide ⇌ (1R)-Hydroxy-(2R)-glutathionyl-1,2-dihydronaphthalene  (cytosol)
   Genes: (PCC8801_1387) and (PCC8801_3749) and (PCC8801_4110)

Genes: PCC8801_1387, PCC8801_3749, PCC8801_4110